EC 1.8.1.4: dihydrolipoyl dehydrogenase (BRENDA) (part 4 of 8)

Ciszak, E.M.; Makal, A.; Hong, Y.S.; Vettaikkorumakankauv, A.K.; Korotchkina, L.G.; Patel, M.S. How dihydrolipoamide dehydrogenase-binding protein binds dihydrolipoamide dehydrogenase in the human pyruvate dehydrogenase complex (2006), J. Biol. Chem., 281, 648-655.
Organisms: Homo sapiens
Substrates and products: dihydrolipoamide + NAD+ -> lipoamide + NADH + H+
Cofactors: FAD; NAD+
Subunits: dimer
Crystal structure: crystals are grown from droplets of 0.002 ml of protein solution at 15 mg/ml and 0.002 ml of reservoir solution containing 10-20% polyethylene glycol 6000, 200 mM diammonium citrate, and 1 mM sodium azide
Cloning: expressed in Escherichia coli
Purification: Superdex HR-200 gel filtration
Names used: E3

Wang, Y.C.; Wang, S.T.; Li, C.; Liu, W.H.; Chen, P.R.; Chen, L.Y.; Liu, T.C. The role of N286 and D320 in the reaction mechanism of human dihydrolipoamide dehydrogenase (E3) center domain (2007), J. Biomed. Sci., 14, 203-210.
Organisms: Homo sapiens
Protein: DLD (P09622)
Substrates and products: dihydrolipoamide + NAD+ -> lipoamide + NADH + H+; dihydrolipoamide + NAD+ <=> lipoamide + NADH + H+; lipoamide + NADH <=> dihydrolipoamide + NAD+; lipoamide + NADH + H+ -> dihydrolipoamide + NAD+
Cofactors: FAD; NAD+; NADH
KM: 0.04 mM for NADH (wild-type); 0.04 mM for NADH (wild type enzyme); 0.05 mM for Lipoamide (mutant enzyme N286Q); 0.05 mM for Lipoamide (mutant N286Q); 0.07 mM for Lipoamide (mutant enzyme N286D); 0.07 mM for Lipoamide (mutant N286D); 0.13 mM for NADH (mutant enzyme N286D); 0.13 mM for NADH (mutant N286D); 0.14 mM for NADH (mutant enzyme N286Q); 0.14 mM for NADH (mutant N286Q); 0.16 mM for NAD+ (mutant enzyme N286Q); 0.16 mM for NAD+ (mutant N286Q); 0.2 mM for dihydrolipoamide (mutant enzyme N286Q); 0.2 mM for dihydrolipoamide (mutant N286Q); 0.22 mM for NAD+ (wild-type); 0.22 mM for NAD+ (wild type enzyme); 0.24 mM for NADH (mutant enzyme D320N); 0.24 mM for NADH (mutant D320N); 0.3 mM for NAD+ (mutant enzyme N286D); 0.3 mM for NAD+ (mutant N286D); 0.34 mM for NAD+ (mutant enzyme D320N); 0.34 mM for NAD+ (mutant D320N); 0.38 mM for dihydrolipoamide (wild-type); 0.38 mM for dihydrolipoamide (wild type enzyme); 0.46 mM for Lipoamide (mutant enzyme D320N); 0.46 mM for Lipoamide (mutant D320N); 0.56 mM for Lipoamide (wild-type); 0.56 mM for Lipoamide (wild type enzyme); 0.7 mM for dihydrolipoamide (mutant enzyme N286D); 0.7 mM for dihydrolipoamide (mutant N286D); 1.21 mM for dihydrolipoamide (mutant enzyme D320N); 1.21 mM for dihydrolipoamide (mutant D320N)
kcat: 67 s-1 for Lipoamide (mutant enzyme D320N); 67 s-1 for Lipoamide (mutant D320N); 107 s-1 for dihydrolipoamide (mutant enzyme D320N); 107 s-1 for dihydrolipoamide (mutant D320N); 116 s-1 for dihydrolipoamide (mutant enzyme N286Q); 116 s-1 for dihydrolipoamide (mutant N286Q); 134 s-1 for Lipoamide (mutant enzyme N286D); 134 s-1 for Lipoamide (mutant N286D); 148 s-1 for Lipoamide (mutant enzyme N286Q); 148 s-1 for Lipoamide (mutant N286Q); 159 s-1 for dihydrolipoamide (mutant enzyme N286D); 159 s-1 for dihydrolipoamide (mutant N286D); 505 s-1 for dihydrolipoamide (wild-type); 505 s-1 for dihydrolipoamide (wild type enzyme); 519 s-1 for Lipoamide (wild-type); 519 s-1 for Lipoamide (wild type enzyme)
Specific activity: wild type enzyme: 586.50 units/mg protein, mutant N286D: 179.65 units/mg protein, mutant N286Q: 143.15 units/mg protein, mutant D320N: 283.10 units/mg protein; 143.1 µmol/min/mg (mutant N286Q); 179.6 µmol/min/mg (mutant N286D); 283.1 µmol/min/mg (mutant D320N); 586.5 µmol/min/mg (wild-type)
Variants: D320N (48.60% specific activity of the wild type enzyme, 82.7% of FAD content compared to that of the wild-type enzyme); D320N (specific activity is 48.6% to that of the wild-type E3. About 82.7% of FAD content compared to that of wild-type E3. Forms the dimer); N286D (30.84% specific activity of the wild type enzyme, 96% of FAD content compared to that of the wild-type enzyme); N286D (specific activity is 30.84% to that of the wild-type E3. About 96.0% of FAD content compared to that of wild-type E3. Forms the dimer); N286Q (24.57% specific activity of the wild type enzyme, 99.4% of FAD content compared to that of the wild-type enzyme); N286Q (specific activity is 24.57% to that of the wild-type E3. About 99.4% of FAD content compared to that of wild-type E3. Forms the dimer)
Subunits: dimer; dimer (wild-type and mutants, molecular sieving HPLC)
Molecular weight: 110000 Da (wild-type and mutants, molecular sieving HPLC)
Cloning: expressed in Escherichia coli; His-tagged wild-type and mutant proteins overexpressed in Escherichia coli
Purification: gel filtration; wild-type and mutant proteins, highly purified
Application: degradation (N286 and D320 play a role in the catalytic function of the E3)
Names used: dihydrolipoamide dehydrogenase; E3

Brautigam, C.A.; Chuang, J.L.; Tomchick, D.R.; Machius, M.; Chuang, D.T. Crystal structure of human dihydrolipoamide dehydrogenase: NAD+/NADH binding and the structural basis of disease-causing mutations (2005), J. Mol. Biol., 350, 543-552.
Organisms: Homo sapiens
Substrates and products: dihydrolipoamide + NAD+ -> lipoamide + NADH + H+
Cofactors: FAD; NAD+; NADH
Variants: D444V (pathogenic mutation, diminishing the ability of E3 to homodimerize); E340K (pathogenic mutation, diminishing the ability of E3 to homodimerize); G194C (mutation affecting the ability of FAD, NAD+, or NADH to bind to E3); I358T (mutation affecting the ability of FAD, NAD+, or NADH to bind to E3); K37E (mutation affecting the ability of FAD, NAD+, or NADH to bind to E3); M326V (mutation affecting the ability of FAD, NAD+, or NADH to bind to E3); deletion mutant DELTAG101 causes E3 deficiency; P453L (causes E3 deficiency); R460G (pathogenic mutation, diminishing the ability of E3 to homodimerize)
Subunits: homodimer (x-ray crystallography)
Crystal structure: hanging drop vapour diffusion method
Cloning: expressed in Escherichia coli
Purification: Ni-NTA resin column chromatography and gel filtration
Application: medicine (mutations of the enzyme cause the often-fatal human disease known as E3 deficiency)
Names used: dihydrolipoamide dehydrogenase; E3

Brautigam, C.A.; Wynn, R.M.; Chuang, J.L.; Machius, M.; Tomchick, D.R.; Chuang, D.T. Structural insight into interactions between dihydrolipoamide dehydrogenase (E3) and E3 binding protein of human pyruvate dehydrogenase complex (2006), Structure, 14, 611-621.
Organisms: Homo sapiens
Substrates and products: dihydrolipoamide + NAD+ -> lipoamide + NADH + H+
Cofactors: FAD; NAD+
Variants: D444V (missense mutation, expressed at 28ºC the mutant exhibits essentially wild-type E3 activity, at 37°C the activity is reduced to 12% of that of the wild type enzyme); E340K (missense mutation, expressed at 28ºC the mutant exhibits essentially wild-type E3 activity, at 37°C the activity is reduced to 38% of that of the wild type enzyme); R447G (missense mutation, expressed at 28ºC the mutant exhibits essentially wild-type E3 activity, at 37°C the activity is reduced to 28% of that of the wild type enzyme); R460G (missense mutation, the dissociation constant is three orders of magnitude higher than that of wild-type E3)
Subunits: homodimer (x-ray crystallography)
Crystal structure: hanging drop vapour diffusion method
Purification: Sephacryl S-100 column gel filtration
Names used: dihydrolipoamide dehydrogenase; E3

Chakraborty, S.; Sakka, M.; Kimura, T.; Sakka, K. Two proteins with diaphorase activity from Clostridium thermocellum and Moorella thermoacetica (2008), Biosci. Biotechnol. Biochem., 72, 877-879.
Organisms: Acetivibrio thermocellus, Moorella thermoacetica ATCC 39073
Protein: ATCC 27405T [Acetivibrio thermocellus]
Substrates and products: 2,6-dichlorophenolindophenol + NADH + H+ <=> reduced 2,6-dichlorophenolindophenol + NAD+ [Acetivibrio thermocellus, Moorella thermoacetica ATCC 39073]; oxidized 2,6-dichlorophenolindophenol + NADH -> ? + NAD+ [Acetivibrio thermocellus, Moorella thermoacetica ATCC 39073]
Cofactors: FMN (tightly bound) [Moorella thermoacetica ATCC 39073]; contains neither FMN nor FAD in the molecule [Acetivibrio thermocellus]; NADH [Acetivibrio thermocellus, Moorella thermoacetica ATCC 39073]; NADPH (oxidizes NADPH as efficiently as NADH) [Acetivibrio thermocellus, Moorella thermoacetica ATCC 39073]
KM: 0.015 mM for 2,6-dichlorophenolindophenol [Acetivibrio thermocellus]; 0.03 mM for 2,6-dichlorophenolindophenol [Moorella thermoacetica ATCC 39073]; 0.32 mM for NADH [Acetivibrio thermocellus]; 0.5 mM for NADH [Moorella thermoacetica ATCC 39073]
Subunits: x * 28206, sequence analysis [Acetivibrio thermocellus]; x * 28430, sequence analysis [Moorella thermoacetica ATCC 39073]
Molecular weight: 28206 Da (x * 28206, sequence analysis) [Acetivibrio thermocellus]; 28430 Da (x * 28430, sequence analysis) [Moorella thermoacetica ATCC 39073]
Temperature optimum: 50 °C [Acetivibrio thermocellus, Moorella thermoacetica ATCC 39073]
Cloning: ligated into vector pET-28a(+) and expressed in Escherichia coli BL21(DE3) as an N-terminal 6 x His-tag [Acetivibrio thermocellus, Moorella thermoacetica ATCC 39073]
Purification: by gel filtration [Acetivibrio thermocellus, Moorella thermoacetica ATCC 39073]
Application: degradation (shows flavin reductase activity with moderate diaphorase activity) [Acetivibrio thermocellus]; degradation (shows strong diaphorase activity) [Moorella thermoacetica ATCC 39073]
Names used: diaphorase [Acetivibrio thermocellus, Moorella thermoacetica ATCC 39073]; NADH dehydrogenase [Acetivibrio thermocellus, Moorella thermoacetica ATCC 39073]

Castro, M.E.; Molina, R.; Diaz, W.; Pichuantes, S.E.; Vasquez, C.C. The dihydrolipoamide dehydrogenase of Aeromonas caviae ST exhibits NADH-dependent tellurite reductase activity (2008), Biochem. Biophys. Res. Commun., 375, 91-94.
Organisms: Aeromonas caviae, Escherichia coli, Geobacillus stearothermophilus, Streptococcus pneumoniae, Zymomonas mobilis
Protein: pdhD (P11959) [Geobacillus stearothermophilus]; Q8VPK7 [Streptococcus pneumoniae]; lpd (P50970) [Zymomonas mobilis]
Substrates and products: tellurite + NADH -> NAD+ + ? [Escherichia coli, Aeromonas caviae, Zymomonas mobilis, Streptococcus pneumoniae, Geobacillus stearothermophilus]
Molecular weight: 43000 Da (sequence analysis) [Aeromonas caviae]
Cloning: expressed in Escherichia coli BL21(DE3) [Escherichia coli, Zymomonas mobilis, Streptococcus pneumoniae, Geobacillus stearothermophilus]; into vector pET101/D TOPO and expressed in Escherichia coli BL21(DE3) [Aeromonas caviae]
Purification: gel filtration [Aeromonas caviae]; purified from strain ASKA clone (-) JW0112 [Escherichia coli]
Application: degradation (shows NADH-dependent tellurite reductase activity in vitro) [Escherichia coli, Aeromonas caviae, Zymomonas mobilis, Streptococcus pneumoniae, Geobacillus stearothermophilus]
Names used: dihydrolipoamide dehydrogenase [Escherichia coli, Aeromonas caviae, Zymomonas mobilis, Streptococcus pneumoniae, Geobacillus stearothermophilus]

Luis, P.B.; Ruiter, J.P.; Aires, C.C.; Soveral, G.; de Almeida, I.T.; Duran, M.; Wanders, R.J.; Silva, M.F. Valproic acid metabolites inhibit dihydrolipoyl dehydrogenase activity leading to impaired 2-oxoglutarate-driven oxidative phosphorylation (2007), Biochim. Biophys. Acta, 1767, 1126-1133.
Organisms: Rattus norvegicus
Protein: male Wistar rats
Substrates and products: dihydrolipoamide + NAD+ -> lipoamide + NADH
Inhibitors (-): valproyl-CoA (competitive inhibitor, 0.5-1.0 mM inhibit DLDH activity); valproyl-dephosphoCoA (uncompetitive inhibitor, 0.5-1.0 mM inhibit DLDH activity)
Ki: 1.43 mM for valproyl-CoA; 1.6 mM for valproyl-dephosphoCoA
Localisation: mitochondrion
Source tissue: hepatocyte; liver
Application: degradation (decreased activity of DLDH induced by valproic acid metabolites may, at least in part, account for the impaired rate of oxygen consumption and ATP synthesis in mitochondria if 2-oxoglutarate or glutamate are used as respiratory substrates, thus limiting the flux of these substrates through the citric acid cycle)
Names used: dihydrolipoamide dehydrogenase; DLDH; E3

Kumar, V.; Kota, V.; Shivaji, S. Hamster sperm capacitation: Role of pyruvate dehydrogenase A and dihydrolipoamide dehydrogenase (2008), Biol. Reprod., 79, 190-199.
Organisms: Mesocricetus auratus
Inhibitors (-): 5-methoxyindole-2-carboxylic acid (specific inhibitor of DLD, dibutryl cyclic adenosine monophosphate and the calcium ionophore A23187 can significantly reverse the inhibitory effect on sperm acrosome reaction)
Source tissue: spermatozoon
Application: degradation (DLD is required for hamster acrosome reaction)
Names used: dihydrolipoamide dehydrogenase; DLD

Chakraborty, S.; Sakka, M.; Kimura, T.; Sakka, K. Characterization of a dihydrolipoyl dehydrogenase having diaphorase activity of Clostridium kluyveri (2008), Biosci. Biotechnol. Biochem., 72, 982-988.
Organisms: Clostridium kluyveri
Protein: bfmBC (A5N930) (strain ATCC 8527)
Substrates and products: 2,6-dichlorophenolindophenol + NADH + H+ <=> reduced 2,6-dichlorophenolindophenol + NAD+; dihydrolipoamide + NAD+ <=> lipoamide + NADH; lipoamide + NADH <=> dihydrolipoamide + NAD+; nitro blue tetrazolium + NADH -> ? + NAD+; oxidized 2,6-dichlorophenolindophenol + NADH -> ? + NAD+
Cofactors: FAD (contains a noncovalently but tightly attached FAD molecule); FMN is not present in the recombinant enzyme as a cofactor. Does not use NADPH as the electron donor; NAD+; NADH (has a preference for NADH as a coenzyme)
Metals and ions: 1 mM Na+, Ca2+, Mg2+, Mn2+, Fe3+, Zn2+, Pb2+, and Hg2+ do not enhance enzyme activity
Inhibitors (-): Hg2+ (1 mM shows strong inhibitory effect on recombinant rBfmBC activity (more than 80% inhibition)); Pb2+ (1 mM shows strong inhibitory effect on recombinant BfmBC activity (more than 80% inhibition)); Zn2+ (about 30% inhibition of recombinant BfmBC activity with 5 mM)
KM: 0.038 mM for NADH; 0.12 mM for 2,6-dichlorophenolindophenol (in diaphorase activity); 0.25 mM for NADH (in diaphorase activity); 0.3 mM for dihydrolipoamide; 0.42 mM for Lipoamide; 0.5 mM for NAD+
Subunits: dimer (2 * 50000, SDS-PAGE, 2 * 53000, sequence analysis)
Molecular weight: 50000 Da (2 * 50000, SDS-PAGE, 2 * 53000, sequence analysis); 53000 Da (2 * 50000, SDS-PAGE, 2 * 53000, sequence analysis); 110000 Da (gel filtration)
pH optimum: 7
pH range: 6-8
Temperature optimum: 40 °C
pH stability: 6-9 (retains about half of the initial activity)
Thermal stability: 60 °C (the enzyme maintains some activity after a 30-min incubation)
Storage: 4°C, 3 months
Cloning: bfmBC gene encoding DLD. Ligated into vector pCR2.1, and introduced into Escherichia coli DH5alpha. Insert DNA recovered from the recombinant plasmid ligated into vector pET-28a(+), yielding pET-bfmBC and expressed in Escherichia coli BL21 (DE3)
Purification: by gel filtration
Application: high stability of rBfmBC may make it useful for practical use
Names used: DLD

Kim, H. Site-specific modifications of the Cys-45 residue in human dihydrolipoamide dehydrogenase to Ser and Tyr (2007), Bull. Korean Chem. Soc., 28, 907-908.
Organisms: Homo sapiens
Substrates and products: dihydrolipoamide + NAD+ -> lipoamide + NADH + H+
Cofactors: FAD (contains one FAD as a prosthetic group in each subunit); NAD+
Variants: C45S (Ser-45 mutant is highly purified, shows 5270fold lower activity than wild-type enzyme. Destroyed disulfide bond between Cys-45 and Cys-50 of the active disulfide center in human E3. UV-visible spectrum of the Ser-45 mutant is similar to that of the reduced form of the enzyme and the second fluorescence emission of the mutant disappears); C45Y (purification of the Tyr-45 mutant is not successful. Recombinant human E3 becomes too unstable to be easily obtained from Escherichia coli)
Cloning: expressed in Escherichia coli XL1-Blue
Application: degradation (conservation of the Cys-45 residue in human E3 is essential to the efficient catalytic function of the enzyme)
Names used: dihydrolipoamide dehydrogenase; dihydrolipoamide:NAD+ oxidoreductase; E3

Yan, L.J.; Yang, S.H.; Shu, H.; Prokai, L.; Forster, M.J. Histochemical staining and quantification of dihydrolipoamide dehydrogenase diaphorase activity using blue native PAGE (2007), Electrophoresis, 28, 1036-1045.
Organisms: Rattus norvegicus
Protein: adult Sprague-Dawley rats
Substrates and products: nitro blue tetrazolium + NADH -> ? + NAD+
Cofactors: no activity with NADPH; NADH
Activators (+): activity of DLDH diaphorase is both protein amount- and time-dependent
Inhibitors (-): Angeli's salt (at 2 mM, induces a 90% loss in DLDH diaphorase activity); Diethylamine NONOate (induces 71% loss in diaphorase activity at 10 mM, but does not induce any activity loss at 2 mM); diamide, GSH, GSSG, cysteine and nitrite do not exhibit any inhibitory effects; N-ethylmaleimide (induces more than 95% loss in DLDH diaphorase activity); S-nitrosocysteine (induces a 62% loss in diaphorase activity at 2 mM and an 88% loss at 10 mM); S-nitrosoglutathione (induces 84% loss in diaphorase activity at 10 mM, but does not induce any activity loss at 2 mM)
Localisation: mitochondrion (DLDH exclusively exists in mitochondria); no DLDH diaphorase activity in the cytosol
Source tissue: brain; heart; kidney; liver; lung; skeletal muscle; testis
Purification: gel filtration
Application: analysis (development of a blue native-PAGE-based method for isolation of enzymatically active DLDH from animal tissues and visualization as well as quantification of its diaphorase activity using the NADH/nitroblue tetrazolium detection system)
Names used: dihydrolipoamide dehydrogenase; DLDH; DLDH dehydrogenase; DLDH diaphorase

Batista, A.P.; Kletzin, A.; Pereira, M.M. The dihydrolipoamide dehydrogenase from the crenarchaeon Acidianus ambivalens (2008), FEMS Microbiol. Lett., 281, 147-154.
Organisms: Acidianus ambivalens
Protein: lpdA (A4V929)
Substrates and products: dihydrolipoamide + NAD+ <=> lipoamide + NADH (DLDH activity, forward reaction); lipoamide + NADH <=> dihydrolipoamide + NAD+ (NADH:lipoamide oxidoreductase activity, reverse reaction)
Cofactors: FAD; NAD+ (NAD+ is prefered); NADH; NADP+
Inhibitors (-): NADH (strong substrate inhibition at concentrations higher than 0.015 mM)
KM: 0.00315 mM for NADH; 0.7 mM for dihydrolipoamide; 0.71 mM for NAD+; 1.26 mM for Lipoamide
Specific activity: 0.36 µmol/min/mg (purified DLDH)
Subunits: homodimer (2 * 45400, sequence analysis, 2 * 45000, SDS-PAGE)
Molecular weight: 45000 Da (2 * 45400, sequence analysis, 2 * 45000, SDS-PAGE); 45400 Da (2 * 45400, sequence analysis, 2 * 45000, SDS-PAGE); 107000 Da (blue native PAGE)
pH optimum: 7 (NADH:lipoamide oxidoreductase activity)
Temperature optimum: 55 °C (NADH:lipoamide oxidoreductase activity)
Application: metabolic context(s) of DLDHs remains an open question
Names used: dihydrolipoamide dehydrogenase; DLDH; NADH:lipoamide oxidoreductase

Kim, Y.; Ingram, L.O.; Shanmugam, K.T. Dihydrolipoamide dehydrogenase mutation alters the NADH sensitivity of pyruvate dehydrogenase complex of Escherichia coli K-12 (2008), J. Bacteriol., 190, 3851-3858.
Organisms: Escherichia coli K-12
Protein: strains AH242 SE2378 and SE2382
Substrates and products: lipoamide + NADH <=> dihydrolipoamide + NAD+; pyruvate + NADH -> ?
Cofactors: NAD+; NADH
Inhibitors (-): FAD; NADH
Ki: 0.001 mM for NADH (native pyruvate dehydrogenase complex); 0.0096 mM for NADH (mutant H322Y); 0.01 mM for NADH (mutant E354K)
KM: 0.07 mM for NAD+ (native LPD); 0.08 mM for NAD+ (mutant E354K); 0.11 mM for NAD+ (mutant H322Y); 0.3 mM for pyruvate (mutant E354K); 0.4 mM for pyruvate (native LPD); 0.48 mM for pyruvate (mutant H322Y)
Variants: E354K (is significantly less sensitive to NADH inhibition than the native LPD); H322Y (upon purification LPD loses activity and associated FAD at the gel filtration step)
Cloning: expressed in Escherichia coli M109(lambdaDE3)
Purification: gel filtration
Application: a mutation in LPD leads to a pyruvate dehydrogenase complex that is less sensitive to inhibition by NADH, allowing the enzyme to function in an anaerobic culture, which changes the fermentation profile of the mutant. Presence and functional activity of such an NADH-insensitive pyruvate dehydrogenase may have significant unexplored physiological and biotechnological applications
Names used: dihydrolipoamide dehydrogenase; LPD

Hakansson, A.P.; Smith, A.W. Enzymatic characterization of dihydrolipoamide dehydrogenase from Streptococcus pneumoniae harboring its own substrate (2007), J. Biol. Chem., 282, 29521-29530.
Organisms: Streptococcus pneumoniae
Substrates and products: dihydrolipoamide + NAD+ <=> lipoamide + NADH; lipoamide + NADH <=> dihydrolipoamide + NAD+; nitro blue tetrazolium + NADH -> ? + NAD+
Cofactors: FAD; unable to use NADP+ and NADPH; NAD+; NADH
Inhibitors (-): Lipoamide; NADH; potassium phosphate (when purified DLDH is eluted directly into potassium phosphate buffer, the enzymatic activity rapidly decreases)
Ki: 0.0044 mM for NADH (recombinant DLDH expressed without without a lipoyl protein domain, in the presence of 1.5 mM dihydrolipoamide); 0.0107 mM for NADH (recombinant DLDH expressed without lipoic acid, in the presence of 1.5 mM dihydrolipoamide); 0.0149 mM for NADH (recombinant DLDH, in the presence of 1.5 mM dihydrolipoamide); 0.0351 mM for NADH (recombinant DLDH expressed without without a lipoyl protein domain, in the presence of 2 mM NAD+); 0.0488 mM for Lipoamide (recombinant DLDH expressed without lipoic acid, in the presence of 4 mM NAD+); 0.0566 mM for Lipoamide (recombinant DLDH, in the presence of 4 mM NAD+); 0.0722 mM for NADH (recombinant DLDH, in the presence of 2 mM NAD+); 0.084 mM for NADH (recombinant DLDH expressed without lipoic acid, in the presence of 2 mM NAD+); 0.1899 mM for Lipoamide (recombinant DLDH expressed without lipoic acid, in the presence of 1.5 mM dihydrolipoamide); 0.1953 mM for Lipoamide (recombinant DLDH, in the presence of 1.5 mM dihydrolipoamide); 0.349 mM for Lipoamide (recombinant DLDH expressed without without a lipoyl protein domain, in the presence of 4 mM NAD+); 0.8793 mM for Lipoamide (recombinant DLDH expressed without without a lipoyl protein domain, in the presence of 1.5 mM dihydrolipoamide)
KM: 0.04 mM for dihydrolipoamide (recombinant DLDH expressed without without a lipoyl protein domain); 0.056 mM for dihydrolipoamide (recombinant DLDH); 0.064 mM for dihydrolipoamide (recombinant DLDH expressed without lipoic acid); 0.82 mM for NAD+ (recombinant DLDH expressed without without a lipoyl protein domain); 0.985 mM for NAD+ (recombinant DLDH expressed without lipoic acid); 1.037 mM for NAD+ (recombinant DLDH)
kcat: 160 s-1 for NAD+ (recombinant DLDH); 223 s-1 for NAD+ (recombinant DLDH expressed without lipoic acid); 506 s-1 for NAD+ (recombinant DLDH expressed without without a lipoyl protein domain)
Variants: K43A (unable to express the mutant protein); K43R (expresses well, but still has lipoic acid attached); protein expressed without lipoic acid is indistinguishable from the wild-type protein. The protein without a lipoyl protein domain has a 2-3fold higher turnover number, a lower Ki for NADH, and a higher Ki for lipoamide compared with the other two enzymes
Molecular weight: 61600 Da (full-length recombinant DLDH, sequence analysis)
pH optimum: 8.3 (in the reverse reaction); 8.5 (in the forward reaction)
Cloning: expressed in Escherichia coli M15 cells
Purification: gel filtration, at least 90% pure
Application: the lipoyl protein domain (but not lipoic acid alone) plays a regulatory role in the enzymatic characteristics of pneumococcal DLDH
Names used: dihydrolipoamide dehydrogenase; DLDH

Wang, Y.C.; Wang, S.T.; Li, C.; Chen, L.Y.; Liu, W.H.; Chen, P.R.; Chou, M.C.; Liu, T.C. The role of amino acids T148 and R281 in human dihydrolipoamide dehydrogenase (2008), J. Biomed. Sci., 15, 37-46.
Organisms: Homo sapiens
Protein: DLD (P09622)
Substrates and products: dihydrolipoamide + NAD+ <=> lipoamide + NADH
Cofactors: FAD
KM: 0.12 mM for dihydrolipoamide (mutant R281K); 0.22 mM for NAD+ (wild-type E3); 0.28 mM for NAD+ (mutant T148G); 0.29 mM for NAD+ (mutant T148S); 0.38 mM for dihydrolipoamide (mutant R281N); 0.38 mM for dihydrolipoamide (wild-type E3); 0.43 mM for NAD+ (mutant R281K); 0.5 mM for NAD+ (mutant R281N); 0.58 mM for dihydrolipoamide (mutant T148G); 0.59 mM for dihydrolipoamide (mutant T148S)
kcat: 220 s-1 for dihydrolipoamide (mutant R281N); 223 s-1 for dihydrolipoamide (mutant R281K); 505 s-1 for dihydrolipoamide (wild-type E3); 655 s-1 for dihydrolipoamide (mutant T148G); 742 s-1 for dihydrolipoamide (mutant T148S)
Variants: R281K (specific activity is 11.93% to that of wild-type E3. FAD-content is about 93% that of wild-type E3. Kcat of forward reaction is decreased dramatically. Substitution has no effect in the self-dimerization); R281N (specific activity is 12.50% to that of wild-type E3. FAD-content is about 96% that of wild-type E3. Kcat of forward reaction is decreased dramatically. Substitution has no effect in the self-dimerization); T148G (specific activity is 76.34% to that of wild-type E3. FAD-content is about 710% that of wild-type E3. Substitution has no effect in the self-dimerization); T148S (specific activity is 88.62% to that of wild-type E3. FAD-content is about 92% that of wild-type E3. Substitution has no effect in the self-dimerization)
Subunits: dimer (molecular sieving HPLC)
Molecular weight: 110000 Da (molecular sieving HPLC)
Cloning: mutants cloned into pQE-9 vector
Purification: recombinant His-tagged E3 wild-type and mutant proteins
Application: degradation (T148 is not important to E3 catalytic function, whereas R281 plays a role in the catalytic function of E3)
Names used: dihydrolipoamide dehydrogenase

Deghmane, A.E.; Soualhine, H.; Soulhine, H.; Bach, H.; Sendide, K.; Itoh, S.; Tam, A.; Noubir, S.; Talal, A.; Lo, R.; Toyoshima, S.; Av-Gay, Y.; Hmama, Z. Lipoamide dehydrogenase mediates retention of coronin-1 on BCG vacuoles, leading to arrest in phagosome maturation (2007), J. Cell Sci., 120, 2796-2806.
Organisms: Mycobacterium tuberculosis, Mycobacterium tuberculosis variant bovis BCG, no activity in Mycobacterium smegmatis
Inhibitors (-): expression of LRG-47, as well as IFNgamma stimulation, block intracellular interaction of coronin-1 with LpdC [Mycobacterium tuberculosis, Mycobacterium tuberculosis variant bovis BCG]
Subunits: x * 50000, SDS-PAGE [Mycobacterium tuberculosis]; ? * 50000, SDS-PAGE [Mycobacterium tuberculosis variant bovis BCG]
Molecular weight: 50000 Da (x * 50000, SDS-PAGE) [Mycobacterium tuberculosis]; 50000 Da (? * 50000, SDS-PAGE) [Mycobacterium tuberculosis variant bovis BCG]
pI: 5.4 [Mycobacterium tuberculosis, Mycobacterium tuberculosis variant bovis BCG]
Cloning: Mycobacterium smegmatis over-expressing LpdC protein [Mycobacterium tuberculosis]
Application: medicine (direct involvement of LpdC in the prolonged retention of coronin-1 on the phagosome, thus promoting phagosome maturation arrest. Under the influence of IFNgamma, LRG-47 is recruited to the phagosome and mediates dislocation of coronin-1 leading ultimately to phagosome acidification and recruitment of lysosomal vacuoles and phagolyosome fusion) [Mycobacterium tuberculosis, Mycobacterium tuberculosis variant bovis BCG]
Names used: CIP50 [Mycobacterium tuberculosis, Mycobacterium tuberculosis variant bovis BCG]; coronin-interacting protein [Mycobacterium tuberculosis, Mycobacterium tuberculosis variant bovis BCG]; E3 [Mycobacterium tuberculosis]; lipoamide dehydrogenase C [Mycobacterium tuberculosis, Mycobacterium tuberculosis variant bovis BCG]; LpdC [Mycobacterium tuberculosis, Mycobacterium tuberculosis variant bovis BCG]

Anderson, J.K.; Baker, M.; Jaffers, O.; Pearle, M.S.; Lindberg, G.L.; Cadeddu, J.A. Time course of nicotinamide adenine dinucleotide diaphorase staining after renal radiofrequency ablation influences viability assessment (2007), J. Endourol., 21, 223-227.
Organisms: Sus scrofa
Source tissue: kidney
Application: medicine (NADH diaphorase staining can establish tissue non-viability after radiofrequency ablation, but the timing of staining after treatment must be considered when interpreting results to avoid false positive tests. Tissue that is apparently viable by NADH diaphorase staining within 2.5 hours of radiofrequency ablation may in fact have been ablated)
Names used: NADH diaphorase; nicotinamide adenine dinucleotide diaphorase

Yan, L.J.; Thangthaeng, N.; Forster, M.J. Changes in dihydrolipoamide dehydrogenase expression and activity during postnatal development and aging in the rat brain (2008), Mech. Ageing Dev., 129, 282-290.
Organisms: Rattus norvegicus
Protein: female and male Sprague-Dawley rats
Substrates and products: dihydrolipoamide + NAD+ <=> lipoamide + NADH
Activators (+): activity of DLDH dehydrogenase increases in rats between 10 and 20 days of age. Dehydrogenase activity of DLDH shows a further, progressive increase in rats from 20 days to adulthood, in the absence of any further change in DLDH expression or diaphorase activity
Inhibitors (-): no age-related decline in DLDH activity or expression is evident in rats over the period from 5 to 30 months of age. Lower DLDH dehydrogenase activity observed in pups may be due to NADH inhibition
Localisation: mitochondrion
Source tissue: adult; brain (30% increase in DLDH expression in rats between 10 and 20 days of age, whereas there is no further increase during the period from 20 to 60 days. Diaphorase activity shows a 46% increase in rats between 10 and 20 days of age, but there is also no further increase between 20 and 60 days. DLDH dehydrogenase activity increases progressively over the period from 10 to 60 days of age (63% between 10 and 20 days, 30% between 20 and 30 days, and 25% between 30 and 60 days of age)); heart (significant increase in DLDH dehydrogenase activity in rats only for the period between 30 and 60 days of age); kidney (significant increase in DLDH dehydrogenase activity in rats only for the period between 30 and 60 days of age); liver (increase in DLDH dehydrogenase activity in rats between 10 and 20 days of age, with no further increase evident thereafter); pup
Application: medicine (brain DLDH expression and activity undergo independent postnatal maturational increases. Senescence does not confer any detectable change in the activity of DLDH or its susceptibility to inactivation by mitochondrial oxidative stress)
Names used: dihydrolipoamide dehydrogenase; DLDH; DLDH diaphorase

Brown, A.M.; Gordon, D.; Lee, H.; Wavrant-De Vrieze, F.; Cellini, E.; Bagnoli, S.; Nacmias, B.; Sorbi, S.; Hardy, J.; Blass, J.P. Testing for linkage and association across the dihydrolipoyl dehydrogenase gene region with Alzheimers disease in three sample populations (2007), Neurochem. Res., 32, 857-869.
Organisms: Homo sapiens
Localisation: mitochondrion
Application: medicine (linkage and association analysis of diplotypes in the DLD gene with Alzheimer's from the National Institute of Mental Health-National Cell Repository for Alzheimer's disease and Italian data series, controlling for Gender and ApoE e4 status. Significant evidence of association of DLD with Alzheimer's disease. Combining the linkage and association study results for DLD together, leads to a p-value that is more significant than any of the individual p-value results for DLD. Only with sufficiently large sample sizes it is possible to rule out whether the DLD gene is in fact associated with Alzheimers disease)
Names used: dihydrolipoamide dehydrogenase; DLD

Dhanasekaran, M.; Albano, C.B.; Pellet, L.; Karuppagounder, S.S.; Uthayathas, S.; Suppiramaniam, V.; Brown-Borg, H.; Ebadi, M. Role of lipoamide dehydrogenase and metallothionein on 1-methyl-4-phenyl-1,2,3,6-tetrahydropyridine-induced neurotoxicity (2008), Neurochem. Res., 33, 980-984.
Organisms: Mus musculus, Mus musculus C57/Bl-6
Protein: C57/Bl-6 mice [Mus musculus, Mus musculus C57/Bl-6]
Substrates and products: coenzyme Q-10 + NADPH -> ubiquinol + NADP+ [Mus musculus, Mus musculus C57/Bl-6]
Cofactors: NADPH [Mus musculus]
Activators (+): Zn2+ (dose dependently enhances the lipoamide dehydrogenase activity) [Mus musculus]
Inhibitors (-): 1-Methyl-4-phenyl-1,2,3,6-tetrahydropyridine (at higher concentrations (2 mM) significantly inhibits the lipoamide dehydrogenase activity) [Mus musculus]; 1-methyl-4-phenylpyridinium (at lower concentrations (1 mM) as compared to 1-methyl-4-phenyl-1,2,3,6-tetrahydropyridine significantly inhibits the lipoamide dehydrogenase activity) [Mus musculus]; Fe2+ (at high concentrations has significant inhibitory effect on the lipoamide dehydrogenase activity) [Mus musculus]; calcium and copper do not affect the enzyme activity [Mus musculus]
Application: medicine (lipoamide dehydrogenase activity and metallothionein levels may be critical for dopaminergic neuronal survival in Parkinson's disease. 1-methyl-4-phenyl-1,2,3,6-tetrahydropyridine can affect the lipoamide dehydrogenase activity and metallothionein content to exert its neurotoxicity) [Mus musculus]
Names used: lipoamide dehydrogenase [Mus musculus]